Ligand: Ilp1
Organism: Drosophila melanogaster
Protein name: Insulin-like peptide 1

Receptors in cell-cell communication lists:
InR (Insulin-like receptor): listed by FlyPhoneDB, FlyPhoneDB2; INSULIN signaling pathway; high rank; annotation
Ire1: listed by FlyPhoneDB2; other; low rank; prediction
Nepl18: listed by FlyPhoneDB2; other; low rank; prediction
Sdc (Syndecan): listed by FlyPhoneDB2; other; low rank; prediction
SsRbeta: listed by FlyPhoneDB2; other; low rank; prediction
babo (Receptor protein serine/threonine kinase babo): listed by FlyPhoneDB2; other; moderate rank; prediction
p24-2: listed by FlyPhoneDB2; other; low rank; prediction